Organism: Arabidopsis thaliana
Source: miRTarBase
Content: experimentally tested microRNA to target interactions; genes are those of the organism named

Weak evidence from qRT-PCR, PMID 18408011 (3):
IRX12 LAC17 LAC2

microRNA: ath-miR397a
